Urea degradation in Rhizobium meliloti (strain 1021) (Ensifer meliloti) (Sinorhizobium meliloti)

Class: Nitrogen metabolism

Sub-pathway: CO(2) and NH(3) from urea (urease route)
Step 1 of 1: Urease subunit gamma, gene ureA (R02475), UniProt P42887, EC 3.5.1.5
  urea + 2 H2O + H(+) = hydrogencarbonate + 2 NH4(+) [RHEA:20557]
  Location: Cytoplasm
  Evidence for the pathway: by sequence model
Step 1 of 1: Urease subunit beta, gene ureB (R02473), UniProt P42886, EC 3.5.1.5
  urea + 2 H2O + H(+) = hydrogencarbonate + 2 NH4(+) [RHEA:20557]
  Location: Cytoplasm
  Evidence for the pathway: by sequence model
Step 1 of 1: Urease subunit alpha, gene ureC (R02470), UniProt P42885, EC 3.5.1.5
  urea + 2 H2O + H(+) = hydrogencarbonate + 2 NH4(+) [RHEA:20557]
  Cofactors: Ni cation
  Location: Cytoplasm
  Evidence for the pathway: by sequence model
